Major flowering pathway genes of maize (Zea mays)
Genetic Architecture of Flowering Phenology in Cereals and Opportunities for Crop Improvement. Camilla B. Hill, et al. Front Plant Sci. 2016;7:1906. PMC5165254, FIGURE 4

Major flowering pathway genes of maize (Zea mays). Positive and negative regulatory connections are indicated by arrows and lines with T-ends, respectively. White, black, and gray arrows or T-ends indicate regulatory connections occurring primarily under long days, short days, or independently of day length, respectively. Gene name abbreviations are explained in Supplementary Table .

Possible Homo sapiens genes, matched automatically to the figure's text: CLOCK, ID1, TRNT1, TNFSF14
